Organism: Pseudomonas aeruginosa PAO1
General function: Involved in carbonate dehydratase activity
Specific function: Reversible hydration of carbon dioxide. Carbon dioxide formed in the bicarbonate-dependent decomposition of cyanate by cyanase (cynS) diffuses out of the cell faster than it would be hydrated to bicarbonate, so the apparent function of this enzyme is to catalyze the hydration of carbon dioxide and thus prevent depletion of cellular bicarbonate

Metabolites:
Carbon dioxide; Carbonic acid; Hydrogen carbonate; Hydrogen ion; Water

Gene Ontology:
Function: binding; carbon-oxygen lyase activity; carbonate dehydratase activity; catalytic activity; cation binding; hydro-lyase activity; ion binding; lyase activity; metal ion binding; transition metal ion binding; zinc ion binding
Process: carbon utilization

Protein: Carbonic anhydrase 1 (cynT, PA2053); also called Carbonate dehydratase 1